# D-glucosamine-6-phosphate 4-epimerase
EC 5.1.3.42
Class: Isomerases > Racemases and epimerases > Acting on carbohydrates and derivatives
Systematic name: D-glucosamine 6-phosphate 4-epimerase
Also called: ST2245 (locus name)

[Reaction]
* D-glucosamine 6-phosphate = D-galactosamine 6-phosphate

[Reactions in KEGG]
* D-Glucosamine 6-phosphate <=> D-Galactosamine 6-phosphate (R12220)

[Substrates]
* D-glucosamine 6-phosphate

[Products]
* D-galactosamine 6-phosphate

[Pathways]
* Amino sugar and nucleotide sugar metabolism (map00520)
* Metabolic pathways (map01100)

[Comment]
* The enzyme, characterized from the archaeon Sulfolobus tokodaii, participates in a pathway for the biosynthesis of UDP-N-acetyl-alpha-D-galactosamine.

[Orthologs]
* D-glucosamine-6-phosphate 4-epimerase (K28125)

[History]
* EC 5.1.3.42 created 2018

[References]
* Dadashipour M et al. Identification of a Direct Biosynthetic Pathway for UDP-N-Acetylgalactosamine from Glucosamine-6-Phosphate in Thermophilic Crenarchaeon Sulfolobus tokodaii. J Bacteriol 200:e00048-18 (2018) PMID:29507091
